Organism: Homo sapiens
Source: CollecTRI2
Regulator class: other regulator or complex
Content: signed links from curated resources and from text mining of abstracts (ExTRI2); counts in brackets are statements of an increase or a decrease

Activated targets (7):
- BMPR2 (bone morphogenetic protein receptor type 2): GOA; PMID 19366699
- CXCL8 (C-X-C motif chemokine ligand 8): GOA; PMID 19366699
- ENG (endoglin): GOA; PMID 19366699
- ID1 (inhibitor of DNA binding 1): GOA; PMID 19366699
- ID2 (inhibitor of DNA binding 2): GOA; PMID 19366699
- IL6 (interleukin 6): GOA; PMID 19366699
- SELE (selectin E): GOA; PMID 19366699

Regulator: GDF2 (growth differentiation factor 2)
